Reaction: dolichyl phosphate + D-mannose = a dolichyl beta-D-mannosyl phosphate + H2O
Not balanced or not checked.
Compounds:
- dolichyl phosphate (MNXM1107957; chebi:16214), C25H45O4P, charge 0, SMILES CC(C)=CCC/C(C)=C/CC/C(C)=C/CC/C(C)=C\CCC(C)CCOP(=O)(O)O
- D-mannose (MNXM1364107; chebi:4208), C6H12O6, charge 0, SMILES OC[C@H]1OC(O)[C@@H](O)[C@@H](O)[C@@H]1O
- a dolichyl beta-D-mannosyl phosphate (MNXM733599; metacycM:CPD-171), C86H142O9P, charge -1, SMILES CC(C)=CCC/C(C)=C/CC/C(C)=C/CC/C(C)=C\CC/C(C)=C\CC/C(C)=C\CC/C(C)=C\CC/C(C)=C\CC/C(C)=C\CC/C(C)=C\CC/C(C)=C\CC/C(C)=C\CC/C(C)=C\CC/C(C)=C\CC/C(C)=C\CCC(C)CCOP(=O)([O-])O[C@@H]1O[C@H](CO)[C@@H](O)[C@H](O)[C@@H]1O
- H2O (WATER; mnx:WATER), H2O, charge 0, SMILES [H]O[H]

The same reaction in each source database:
- ModelSEED: H2O + CPD-171 = D-Mannose + Dolichyl phosphate

Names: Dolichyl-beta-D-mannosyl-phosphate dolichylphosphohydrolase; rxn641_v; rxn641_p; rxn641_c; dolichylphosphate-mannose phosphodiesterase
EC numbers: 3.1.4.49 (dolichylphosphate-mannose phosphodiesterase)
Source identifiers: ModelSEED rxn33289, ModelSEED rxn33312, ModelSEED rxn33317
MetaNetX MNXR180293
